Possible Homo sapiens genes, matched automatically to the figure's text: IL36R, MYD88, TLR4

Caption: (A) Molecular pathway of DITRA. (B) Biomolecules in IL-36Ra interactome
Paper: Decoding Non-Coding RNA Regulators in DITRA: From Genomic Insights to Potential Biomarkers and Therapeutic Targets. Sofia Spanou, et al. Genes (Basel). 2025 Jul;16(7). PMC12295128, F1
Pathway figure: Molecular pathway of DITRA
